Phosphatidylethanolamine biosynthesis in Mycobacterium bovis (strain BCG / Pasteur 1173P2)

Class: Phospholipid metabolism

Sub-pathway: phosphatidylethanolamine from CDP-diacylglycerol
Step 2 of 2: Phosphatidylserine decarboxylase proenzyme, gene psd (BCG_0476c), UniProt A1KFQ9, EC 4.1.1.65
  a 1,2-diacyl-sn-glycero-3-phospho-L-serine + H(+) = a 1,2-diacyl-sn-glycero-3-phosphoethanolamine + CO2 [RHEA:20828]
  Cofactors: pyruvate
  Location: Cell membrane; Peripheral membrane protein
  Function: Catalyzes the formation of phosphatidylethanolamine (PtdEtn) from phosphatidylserine (PtdSer).
  Evidence for the pathway: by sequence model
